Candidate Homo sapiens genes, from OCR of the figure and alias matching: SIM2, ACTB, ACTC1, ACTA1, ACTA2, PPP3CC, ACTG2, ACTG1, PPP3CB, CRTC2, PPP3R2, PPP3CA, PPP3R1, SMPD2, SERPINA4

Caption: Synthesis and turnover of complex sphingolipids along with actin dynamics are regulated by PI4,5P2 and the Slm1 and Slm2 proteins. PI4,5P2, synthesized by Stt4 and Mss4 on the plasma membrane, in cooperation with the TORC2 and the Pkh1/2 protein kinases are proposed to activate Slm1 and Slm2. The Slm proteins then impair turnover of complex sphingolipids, particularly IPC, by inhibiting Isc1 and they also regulate the calcium/calmodulin-regulated protein phosphatase calcineurin which dephosphorylates and inactivates the Slm proteins and also interacts with Csg1/2 in an unknown manner to regulate conversion of IPC to MIPC by the Csg1/2 enzymes. Regulation of the Rho1/Pkc1 pathway by Slm1/2 works independently from regulation of sphingolipid metabolism. Genetic interactions suggest that IPC plays a role in actin organization, but the mechanism is unknown. Pkh1/2 are probably attached to eisosomes (not shown) as depicted in . Adapted from ref.
Paper: Roles for Sphingolipids in Saccharomyces cerevisiae. Robert C. Dickson. Adv Exp Med Biol. ;688:217-231. PMC5612324, Fig. 3
Pathway figure: Synthesis and turnover of complex sphingolipids along with actin dynamics are regulated by PI4,5P2 and the Slm1 and Slm2 proteins
